Fusahexin biosynthetic gene cluster from Fusarium graminearum PH-1 (MIBiG BGC0003072)

Organism: Fusarium graminearum PH-1 (NCBI taxon 229533)
Biosynthetic class: NRPS, Type I
Locus: CM000574, positions 7468564-7502171. Evidence linking the locus to the compound: Knock-out studies [doi:10.1021/acs.jnatprod.0c00947]
Annotation: completeness partial, quality high, entry pending.

Compounds
- Fusahexin: C30H50N6O7, 606.3741 Da; class Macrocyclic; moieties oxazine moiety; SMILES CC(C)C[C@@H]1NC(=O)[C@@H](C)NC(=O)[C@H](CC(C)C)NC(=O)[C@@H](CC(C)C)NC(=O)[C@@H]2CC[C@H]3O[C@H](C)[C@@H](NC1=O)C(=O)N32; structure evidence: NMR [doi:10.1021/acs.jnatprod.0c00947]; database ids npatlas:NPA033920

Genes, in cluster order
- FGSG_02314 (ESU07738.1): glucoside hydrolase
- nrps4 (FGSG_02315, ESU07739.1): non-ribosomal peptide synthetase. predicted role: biosynthetic; domain order AMP-binding - PP-binding - Epimerization - Condensation_DCL - AMP-binding - PCP - Condensation_DCL - AMP-binding - PCP - Epimerization - Condensation_DCL - AMP-binding - PCP - Condensation_DCL - AMP-binding - PP-binding - Epimerization - Condensation_DCL - PP-binding - Condensation_DCL
- FGSG_02316 (ESU07740.1): ABC transporter. predicted role: transport

References: doi:10.1021/acs.jnatprod.0c00947